EC 3.4.21.B24: proprotein convertase 4 (BRENDA)
Reaction: cleaves hormones at pairs of basic amino acid residues
Class: Hydrolases > Acting on peptide bonds (peptidases) > Serine endopeptidases
Synonyms: More, PC4, PC4A, PCSK4, proprotein convertase 4, proprotein convertase PC4, proprotein convertase PC4/PCSK4, proprotein convertase subtilisin/kexin type 4, proprotein convertase subtilisin/kexin-like 4, S08.074

Protein in Mus musculus: studied in [Basak 2004, Gyamera-Acheampong 2011]; Pcsk4 (P29121) [Gyamera-Acheampong 2006, Mishra 2012, Tardif 2012]; Pcsk4 (P29121) (Pcsk4 (P29121): C57BL/6J, PCSK4 gene is transcribed into a major mRNA and several shorter isoforms resulting from alternate splicing) [Gyamera-Acheampong 2009]
Natural substrates and products in Mus musculus: PCSK4 appears to be a crucial enzyme for reproduction [Gyamera-Acheampong 2009]; members of the ADAM family, in particular ADAM1 or fertilin alpha, ADAM2 or fertilin beta, and ADAM3 or cyritestin, are potential substrates for PCSK4. ADAMs are biosynthesized in male germ cells as type-1 transmembrane precursor proteins and undergo a cascade of testicular and post-testicular proteolytic cleavages to their acrosomebound forms [Gyamera-Acheampong 2009]; additional information; comment, then products: proprotein convertase subtilisin/kexin type 4 is associated with glucose-regulated protein78/immunoglobulin heavy-chain binding protein. The prozymogen cannot efficiently self-activate in somatic cells (not stated) [Gyamera-Acheampong 2011]; proform acrosin-binding protein + H2O -> mature acrosin-binding protein + ? (a sperm fertilization molecule located in the acrosomal matrix, the enzyme activates the substrate by processing from a 58.5 kDa precursor to a 27.5 kDa mature form) [Tardif 2012]
Substrates and products in Mus musculus: A-disintegrin and metalloproteinase-like-1 + H2O -> ? [Basak 2004]; A-disintegrin and metalloproteinase-like-2 + H2O -> ? [Basak 2004]; A-disintegrin and metalloproteinase-like-3 + H2O -> ? [Basak 2004]; A-disintegrin and metalloproteinase-like-5 + H2O -> ? [Basak 2004]; acetyl-KTKQLR-7-amido-4-methylcoumarin + H2O -> acetyl-KTKQLR + 7-amino-4-methylcoumarin (most efficiently and selectively cleaved) [Basak 2004]; digestion of intramolecularly quenched fluorogenic peptides by PC4 [Basak 2004]; pERTKR-4-methyl coumaryl-7-amide + H2O -> ? (exhibits a gradual increase in cleavage with the amount of PC4 used) [Basak 2004]; pro-insulin growth factor-I + H2O -> ? [Basak 2004]; pro-insulin growth factor-II + H2O -> ? [Basak 2004]; pro-pituitary adenylate cyclase-activating polypeptide + H2O -> ? [Basak 2004]; t-butyloxycarbonyl-RVRR-4-methyl coumaryl-7-amide + H2O -> ? [Basak 2004]; recombinant PCSK4 in vitro cleaves synthetic peptide substrates after an Arg in a basic sequence context, most often after paired basic residues, but it cleaves uniquely better after a single Arg preceded by a Lys at P4 [Gyamera-Acheampong 2009]; propituitary adenylate cyclase-activating peptide + H2O -> PACAP38 + PACAP27 (product: PACAP peptides are produced during spermiogenesis, their receptors are found in Leydig cells and spermatids) [Gyamera-Acheampong 2009]; proprotein convertase subtilisin/kexin type 4 is associated with glucose-regulated protein78/immunoglobulin heavy-chain binding protein. The prozymogen cannot efficiently self-activate in somatic cells; products: (not stated) [Gyamera-Acheampong 2011]; proform acrosin-binding protein + H2O -> mature acrosin-binding protein + ? (recombinant His-tagged substrate protein, the enzyme activates the substrate by processing from a 58.5 kDa precursor to a 27.5 kDa mature form. Two potential PCSK4 cleavage sites in the ACRBP sequence are KRVR-/-120-123 and KMSR-/-500-503) [Tardif 2012]
Function in Mus musculus: malfunction (inactivation of its gene in mouse does not alter spermatogenesis, but renders sperm incapable of fertilizing oocytes, resulting in part from sperm susceptibility to a premature acrosome reaction and from reduced ability to bind to the zona pellucida. In female mice, a lack of PCSK4 causes subfertility associated with impaired folliculogenesis) [Gyamera-Acheampong 2009]; physiological function (the enzyme belongs to a family of endoproteinases involved in the proteolytic conversion of secretory precursor proteins to their active forms. PCSK4 appears to be a crucial enzyme for reproduction) [Gyamera-Acheampong 2009]; evolution (the enzyme belongs to the 9-member superfamily of mammalian subtilases collectively called proprotein convertases or proprotein convertase subtilisin/kexins that convert inactive precursor proteins into their active mature forms by endoproteolytic cleavage) [Mishra 2012]; malfunction (PC4 knockout mice exhibit severely impaired male fertility due to premature sperm acrosome reaction) [Mishra 2012]; physiological function (the enzyme activity plays a crucial role in mammalian fertilization via activation of sperm surface proteins) [Mishra 2012]; evolution (proprotein convertase 4 is a member of a family of proprotein convertases that convert inactive precursor proteins into their mature and active forms) [Tardif 2012]
Localisation in Mus musculus: acrosome [Gyamera-Acheampong 2006, Tardif 2012]; plasma membrane [Gyamera-Acheampong 2006, Gyamera-Acheampong 2011]; plasma membrane (overlying the acrosome of sperm) [Gyamera-Acheampong 2009]; plasma membrane (the enzyme is overlying the sperm acrosome) [Gyamera-Acheampong 2009]
Source tissue in Mus musculus: sperm [Basak 2004, Gyamera-Acheampong 2006, Gyamera-Acheampong 2011]; Sertoli cell [Gyamera-Acheampong 2006]; germ cell (predominantly expressed in male germ cells) [Gyamera-Acheampong 2009]; ovary [Gyamera-Acheampong 2009]; ovary (macrophage-like cell) [Gyamera-Acheampong 2009]; placenta [Gyamera-Acheampong 2009]; sperm (during spermatogenesis PCSK4 transcripts first appear at the pachetene spermatocyte stage and later disappear at the elongated spermatid stage. Location on the cell surface of epididymal sperm) [Gyamera-Acheampong 2009]; testis [Gyamera-Acheampong 2009, Gyamera-Acheampong 2011]; germ cell [Gyamera-Acheampong 2011, Tardif 2012]; spermatozoon [Tardif 2012]
Post-translational modification in Mus musculus: proteolytic modification (after cotranslational removal of the signal peptide, the resulting proPCSK undergoes maturation by autocatalytic cleavage between the pro and the catalytic domains, within a cleavage motif that is also recognized by the fully activated enzyme in the primary sequence of its physiological substrates, mechanism, overview) [Gyamera-Acheampong 2009]; glycoprotein [Gyamera-Acheampong 2011]
Variants in Mus musculus: PC4-null mice [Basak 2004]; PSK4 null mice of mixed 129Sv/C57BL/6J genetic background, generated by disruption of its genomic locus, are severely subfertile, phenotype, detailed overview [Gyamera-Acheampong 2009]
Subunits in Mus musculus: x * 54000, SDS-APGE [Gyamera-Acheampong 2009]; PCSKs are biosynthesized in the endoplasmic reticulum as multidomain preproproteins consisting of an N-terminal signal peptide followed by a pro domain, a conserved catalytic domain, a P domain, and a variable C-terminal domain. After cotranslational removal of the signal peptide, the resulting proPCSK undergoes maturation by autocatalytic cleavage between the pro and the catalytic domains, within a cleavage motif that is also recognized by the fully activated enzyme in the primary sequence of its physiological substrates [Gyamera-Acheampong 2009]; x * about 62000, mature enzyme, predicted from amino acid sequence [Gyamera-Acheampong 2011]
Molecular weight in Mus musculus: 54000 Da (mature protein, SDS-PAGE) [Gyamera-Acheampong 2006]; 54000 Da (x * 54000, SDS-APGE) [Gyamera-Acheampong 2009]
Cloning in Mus musculus: PCSK4 is the product of a 9 kb, 15 exon gene located on chromosome 10 [Gyamera-Acheampong 2009]; expressed in HEK-293 cells [Gyamera-Acheampong 2011]
Application in Mus musculus: medicine (PCSK4 appears to be a crucial enzyme for reproduction. Alterations of PCSK4 expression or activity could be the underlying cause of some unexplained cases of human infertility. Conversely, inactivation of this protease represents a potential strategy for non-hormonal contraception) [Gyamera-Acheampong 2009]
Names used in Mus musculus: PC4 [Basak 2004, Gyamera-Acheampong 2009, Gyamera-Acheampong 2011, Mishra 2012]; PCSK4 (previously known as PC4) [Gyamera-Acheampong 2006]; proprotein convertase subtilisin/kexin-like 4 (previously known as proprotein convertase 4) [Gyamera-Acheampong 2006]; the enzyme belongs to a family of endoproteinases involved in the proteolytic conversion of secretory precursor proteins to their active forms [Gyamera-Acheampong 2009]; PCSK4 [Gyamera-Acheampong 2009, Gyamera-Acheampong 2011, Mishra 2012, Tardif 2012]; proprotein convertase subtilisin/kexin type 4 [Gyamera-Acheampong 2009, Gyamera-Acheampong 2011]; proprotein convertase PC4/PCSK4 [Mishra 2012]; proprotein convertase 4 [Tardif 2012]

Protein in Rattus norvegicus: studied in [Seidah 1994, Basak 1999, Basak 2004, Basak 2008, Gyamera-Acheampong 2011]
Natural substrates and products in Rattus norvegicus: pro-insulin growth factor + H2O -> ? [Basak 1999]; additional information; comment, then products: proprotein convertase subtilisin/kexin type 4 is associated with glucose-regulated protein78/immunoglobulin heavy-chain binding protein. The prozymogen cannot efficiently self-activate in somatic cells (not stated) [Gyamera-Acheampong 2011]
Substrates and products in Rattus norvegicus: cleaves fluorogenic peptide substrates at pairs of basic residues [Seidah 1994]; acetyl-Arg-Lys-Lys-Arg-4-methylcoumarin-7-amide + H2O -> ? (preferred substrate) [Basak 1999]; acetyl-Arg-Ser-Lys-Arg-4-methylcoumarin-7-amide + H2O -> ? [Basak 1999]; acetyl-PAKSARSVRA + H2O -> acetyl-PAKSAR + SVRA (sequence derived from pro-insulin growth factor) [Basak 1999]; acetyl-PAKSERDVST + H2O -> acetyl-PAKSER + DVST (sequence derived from pro-insulin growth factor) [Basak 1999]; REKR-4-methylcoumarin-7-amide + H2O -> ? [Basak 1999]; RSKR-4-methylcoumarin-7-amide + H2O -> RSKR + 7-amino-4-methylcoumarin [Basak 1999]; RVRR-4-methylcoumarin-7-amide + H2O -> ? [Basak 1999]; YQTLRRRVKRSLVVPTD + H2O -> YQTLRRRVKR + SLVVPTD (preferred substrate) [Basak 1999]; tert-butyloxycarbonyl-RVRR-7-amido-4-methylcoumarin + H2O -> tert-butyloxycarbonyl-RVRR + 7-amino-4-methylcoumarin [Basak 2008]; proprotein convertase subtilisin/kexin type 4 is associated with glucose-regulated protein78/immunoglobulin heavy-chain binding protein. The prozymogen cannot efficiently self-activate in somatic cells; products: (not stated) [Gyamera-Acheampong 2011]
Metals and ions in Rattus norvegicus: Ca2+ (dependent, optimal concentration: 2 mM) [Basak 1999]
Activators (+) in Rattus norvegicus: dithiothreitol (2.5fold activation at 1 mM) [Basak 1999]; prodomain rPC4101-116 peptide (at concentrations below 0.001 mM, it enhances PC4-activity depending on concentration (by as much as about 2fold). This activation effect is less significant for a higher substrate concentration and is not noticeable at concentrations above 0.02 mM) [Basak 2008]
Inhibitors (-) in Rattus norvegicus: 4-chloromercuribenzoate (strong inhibition) [Basak 1999]; CDTA (complete inhibition at 1-10 mM) [Basak 1999]; Co2+ (order of decreasing inhibitory effect: Cu2+, Hg2+, Zn2+, Ni2+, Co2+, 50% inhibition at 0.25 mM) [Basak 1999]; Cu2+ (order of decreasing inhibitory effect: Cu2+, Hg2+, Zn2+, Ni2+, Co2+, 50% inhibition at 0.012 mM) [Basak 1999]; EDTA (complete inhibition at 1-10 mM) [Basak 1999]; EGTA (complete inhibition at 1-10 mM) [Basak 1999]; Hg2+ (order of decreasing inhibitory effect: Cu2+, Hg2+, Zn2+, Ni2+, Co2+) [Basak 1999]; Ni2+ (order of decreasing inhibitory effect: Cu2+, Hg2+, Zn2+, Ni2+, Co2+) [Basak 1999]; Zn2+ (order of decreasing inhibitory effect: Cu2+, Hg2+, Zn2+, Ni2+, Co2+) [Basak 1999]; decanoyl-RVRK-chloromethyl ketone [Basak 2008]; decanoyl-RVRR-chloromethyl ketone [Basak 2008]; prodomain rPC4101-116 peptide (strong competitive inhibition) [Basak 2008]
Ki in Rattus norvegicus: 0.0038 mM for prodomain rPC4101-116 peptide [Basak 2008]
IC50 in Rattus norvegicus: 0.0000122 mM for decanoyl-RVRK-chloromethyl ketone [Basak 2008]; 0.0000166 mM for decanoyl-RVRR-chloromethyl ketone [Basak 2008]
KM in Rattus norvegicus: 0.15 mM for acetyl-Arg-Lys-Lys-Arg-4-methylcoumarin-7-amide (pH 7) [Basak 1999]; 6.6 mM for acetyl-Arg-Ser-Lys-Arg-4-methylcoumarin-7-amide (pH 7) [Basak 1999]
Localisation in Rattus norvegicus: plasma membrane [Gyamera-Acheampong 2011]
Source tissue in Rattus norvegicus: germ cell [Seidah 1994, Gyamera-Acheampong 2011]; spermatid (round spermatids) [Seidah 1994]; spermatocyte [Seidah 1994]; testis [Seidah 1994, Gyamera-Acheampong 2011]; sperm [Gyamera-Acheampong 2011]
Post-translational modification in Rattus norvegicus: glycoprotein [Gyamera-Acheampong 2011]
Subunits in Rattus norvegicus: x * about 62000, mature enzyme, predicted from amino acid sequence [Gyamera-Acheampong 2011]
Molecular weight in Rattus norvegicus: 54000 Da (SDS-PAGE) [Basak 1999]; 54000 Da (Western blot analysis, mature PCA) [Basak 2004]
pH optimum in Rattus norvegicus: 7 [Basak 1999]
Cloning in Rattus norvegicus: stable transfection of Hi5 cells with a rat PCAA vector, infection of BSC-40 cells with a recombinant vaccinia virus carrying the rat PC4A cDNA [Basak 2004]; full length and C-terminal truncated rPC4 are expressed using Leishmania tarentolae expression system [Basak 2008]; expressed in HEK-293 cells [Gyamera-Acheampong 2011]
Purification in Rattus norvegicus: recombinant [Basak 2008]
Application in Rattus norvegicus: medicine (PC4 inhibitors may find potential therapeutic and clinical applications in male fertility) [Basak 2008]
Names used in Rattus norvegicus: PC4 [Seidah 1994, Basak 2004, Basak 2008, Gyamera-Acheampong 2011]; PC4A [Basak 1999]; proprotein convertase PC4 [Basak 1999]; S08.074 (Merops ID) [Basak 1999]; proprotein convertase 4 [Basak 2008]; PCSK4 [Gyamera-Acheampong 2011]; proprotein convertase subtilisin/kexin type 4 [Gyamera-Acheampong 2011]

Protein in Homo sapiens: studied in [Bassi 2005]; PCSK4 (Q6UW60) [Qiu 2005, Freyer 2007, Gyamera-Acheampong 2009, Gyamera-Acheampong 2011]; prsA1 (Q6KW60) [Mishra 2012]
Natural substrates and products in Homo sapiens: members of the ADAM family, in particular ADAM1 or fertilin alpha, ADAM2 or fertilin beta, and ADAM3 or cyritestin, are potential substrates for PCSK4. ADAMs are biosynthesized in male germ cells as type-1 transmembrane precursor proteins and undergo a cascade of testicular and post-testicular proteolytic cleavages to their acrosomebound forms [Gyamera-Acheampong 2009]; additional information; comment, then products: proprotein convertase subtilisin/kexin type 4 is associated with glucose-regulated protein78/immunoglobulin heavy-chain binding protein. The prozymogen cannot efficiently self-activate in somatic cells (not stated) [Gyamera-Acheampong 2011]; proform IGF-2 + H2O -> mature IGF-2 + ? [Mishra 2012]
Substrates and products in Homo sapiens: pro-insulin growth factor-II + H2O -> insulin growth factor-II (PC4 cleaves pro-insulin growth factor-II to generate the intermediate processed form insulin growth factor-II (1-102) and, subsequently, mature insulin-growth factor-II (1-67)) [Qiu 2005]; recombinant PCSK4 in vitro cleaves synthetic peptide substrates after an Arg in a basic sequence context, most often after paired basic residues, but it cleaves uniquely better after a single Arg preceded by a Lys at P4 [Gyamera-Acheampong 2009]; proprotein convertase subtilisin/kexin type 4 is associated with glucose-regulated protein78/immunoglobulin heavy-chain binding protein. The prozymogen cannot efficiently self-activate in somatic cells; products: (not stated) [Gyamera-Acheampong 2011]; Boc-RVRR-7-amido-4-methylcoumarin + H2O -> Boc-RVRR + 7-amino-4-methylcoumarin [Mishra 2012]
Inhibitors (-) in Homo sapiens: inhibition of PC4 by a PC4-specific inhibitor, developed from its own prodomain sequence near the primary activation site, blocks pro-insulin growth factor-II processing and reduces trophoblast cell migration, which can be partly restored by addition of mature insulin growth factor-II [Qiu 2005]; cystatin related epididymal spermatogenic dimer (i.e. CRES, an epididymal serpin, the recombinant protein inhibits the enzyme activity in vitro in a differential manner depending on its oligomeric state, overview) [Mishra 2012]; cystatin related epididymal spermatogenic monomer (i.e. CRES, an epididymal serpin, the recombinant protein inhibits the enzyme activity in vitro in a differential manner depending on its oligomeric state, overview) [Mishra 2012]
Ki in Homo sapiens: 0.008 mM for cystatin related epididymal spermatogenic dimer (pH and temperature not specified in the publication) [Mishra 2012]; 0.1 mM for cystatin related epididymal spermatogenic monomer (pH and temperature not specified in the publication) [Mishra 2012]
Function in Homo sapiens: physiological function (the enzyme belongs to a family of endoproteinases involved in the proteolytic conversion of secretory precursor proteins to their active forms. PCSK4 appears to be a crucial enzyme for reproduction. It stimulates the invasiveness of human placental trophoblasts in culture, suggesting that it may facilitate placentation in vivo) [Gyamera-Acheampong 2009]; evolution (the enzyme belongs to the 9-member superfamily of mammalian subtilases collectively called proprotein convertases or proprotein convertase subtilisin/kexins that convert inactive precursor proteins into their active mature forms by endoproteolytic cleavage) [Mishra 2012]; physiological function (the enzyme activity plays a crucial role in mammalian fertilization via activation of sperm surface proteins) [Mishra 2012]
Localisation in Homo sapiens: plasma membrane (the enzyme is overlying the sperm acrosome) [Gyamera-Acheampong 2009]; plasma membrane [Gyamera-Acheampong 2011]
Source tissue in Homo sapiens: cytotrophoblast (PC4 predominantely present during the first trimester, to a lesser extent during the third trimester) [Qiu 2005]; HTR8/SVneo cell [Qiu 2005]; placenta (first and third trimester) [Qiu 2005]; stromal cell (PC4 predominantely present during the third trimester) [Qiu 2005]; syncytiotrophoblast (PC4 predominantely present during the third trimester) [Qiu 2005]; trophoblast [Qiu 2005]; endometrium [Freyer 2007]; ovary [Gyamera-Acheampong 2009]; placenta [Gyamera-Acheampong 2009, Mishra 2012]; sperm (during spermatogenesis PCSK4 transcripts first appear at the pachetene spermatocyte stage and later disappear at the elongated spermatid stage) [Gyamera-Acheampong 2009]; germ cell [Gyamera-Acheampong 2011]; sperm [Gyamera-Acheampong 2011]; testis [Gyamera-Acheampong 2011]; epididymis [Mishra 2012]; spermatozoon [Mishra 2012]; trophoblast (placental) [Mishra 2012]
Post-translational modification in Homo sapiens: glycoprotein (the enzyme contains two putative N-glycosylation sites) [Gyamera-Acheampong 2009]; proteolytic modification (after cotranslational removal of the signal peptide, the resulting proPCSK undergoes maturation by autocatalytic cleavage between the pro and the catalytic domains, within a cleavage motif that is also recognized by the fully activated enzyme in the primary sequence of its physiological substrates, mechanism) [Gyamera-Acheampong 2009]; glycoprotein glycosylation sites are at N465 and N629 [Gyamera-Acheampong 2011]
Subunits in Homo sapiens: PCSKs are biosynthesized in the endoplasmic reticulum as multidomain preproproteins consisting of an N-terminal signal peptide followed by a pro domain, a conserved catalytic domain, a P domain, and a variable C-terminal domain. After cotranslational removal of the signal peptide, the resulting proPCSK undergoes maturation by autocatalytic cleavage between the pro and the catalytic domains, within a cleavage motif that is also recognized by the fully activated enzyme in the primary sequence of its physiological substrates. Domain structure, overview [Gyamera-Acheampong 2009]; x * about 58000, mature enzyme, SDS-PAGE [Gyamera-Acheampong 2011]; x * about 62000, mature enzyme, predicted from amino acid sequence [Gyamera-Acheampong 2011]; x * about 72000, pro-zymogen, SDS-PAGE [Gyamera-Acheampong 2011]
Molecular weight in Homo sapiens: 54000 Da (Western blot analysis, mature PC4) [Qiu 2005]; 72000 Da (Western blot analysis, pro-PC4) [Qiu 2005]; 72000 Da (SDS-PAGE) [Freyer 2007]
Cloning in Homo sapiens: PCSK4 is the product of a 9 kb, 15 exon gene located on chromosome 19 [Gyamera-Acheampong 2009]; expressed in HEK-293 cells [Gyamera-Acheampong 2011]
Application in Homo sapiens: medicine (manifold effects of proprotein convertases, influencing tumor cell proliferation, motility, adhesiveness, and invasiveness, should be exploited by further developing competitive or inhibitory therapeutic strategies that would be able to neutralize simultaneously the most salient cancer cell properties) [Bassi 2005]; medicine (abnormal processing of insulin growth factor-II by PC4 is involved in the pathophysiology of fetoplacental growth restriction) [Qiu 2005]; therapeutic targeting of PCSK4 for contraceptive purposes in man may not be associated with the endocrinological pitfalls of hormonal contraception. And PCSK4-based assays for sperm fertilizing ability is possible [Gyamera-Acheampong 2009]
Names used in Homo sapiens: PC4 [Bassi 2005, Qiu 2005, Freyer 2007, Gyamera-Acheampong 2009, Gyamera-Acheampong 2011, Mishra 2012]; the enzyme belongs to a family of endoproteinases involved in the proteolytic conversion of secretory precursor proteins to their active forms [Gyamera-Acheampong 2009]; PCSK4 [Gyamera-Acheampong 2009, Gyamera-Acheampong 2011, Mishra 2012]; proprotein convertase subtilisin/kexin type 4 [Gyamera-Acheampong 2009, Gyamera-Acheampong 2011]; proprotein convertase PC4/PCSK4 [Mishra 2012]

Protein in Mammalia: studied in [Seidah 1994, Basak 2009]
Natural substrates and products in Mammalia: PC4 substrates are growth factors proIGF-1 and proIGF-2, hormonal polypeptides, proPACAP, and surface proteins of the ADAM family, e.g. ADAM1 or fertilin alpha, ADAM2 or fertilin beta, ADAM3 or cyritestin, and ADAM5 [Basak 2009]
Substrates and products in Mammalia: cleaves fluorogenic peptide substrates at pairs of basic residues [Seidah 1994]; PC4 cleaves peptide bonds in the sequence R/K/H-X-X/R/K/-R, with X being any amino acid except cysteine, a preferred motif is KXKR [Basak 2009]
Metals and ions in Mammalia: Ca2+ (dependent on) [Basak 2009]
Inhibitors (-) in Mammalia: CRES peptides (development of PC4 inhibitors based onthe CRES reactive site loop, miniserpin inhibitors, sequences, overview) [Basak 2009]
Function in Mammalia: physiological function (PC4 activates everal protein precursors in the secretory pathway of mammalian reproduction system with a vital role in fertilization and sperm maturation) [Basak 2009]
Localisation in Mammalia: acrosome [Basak 2009]
Source tissue in Mammalia: germ cell [Seidah 1994]; ovary [Seidah 1994]; spermatid (round spermatids, but not elongates ones) [Seidah 1994]; spermatocyte [Seidah 1994, Basak 2009]; testis [Seidah 1994]; macrophage (ovarian) [Basak 2009]; placenta [Basak 2009]; sperm [Basak 2009]
Post-translational modification in Mammalia: proteolytic modification (activation) [Seidah 1994]
Cloning in Mammalia: recombinant expression using the Leishmania tarentolae expression system [Basak 2009]
Names used in Mammalia: PC4 [Seidah 1994, Basak 2009]

References:
[Seidah 1994] Seidah, N.G.; Chretien, M. Pro-protein convertases of subtilisin/kexin family (1994), Methods Enzymol., 244, 175-188.
[Basak 1999] Basak, A.; Toure, B.B.; Lazure, C.; Mbikay, M.; Chretien, M.; Seidah, N.G. Enzymic characterization in vitro of recombinant proprotein convertase PC4 (1999), Biochem. J., 343, 29-37.
[Basak 2004] Basak, S.; Chretien, M.; Mbikay, M.; Basak, A. In vitro elucidation of substrate specificity and bioassay of proprotein convertase 4 using intramolecularly quenched fluorogenic peptides (2004), Biochem. J., 380, 505-514.
[Bassi 2005] Bassi, D.E.; Fu, J.; Lopez de Cicco, R.; Klein-Szanto, A.J. Proprotein convertases: "master switches" in the regulation of tumor growth and progression (2005), Mol. Carcinog., 44, 151-161.
[Qiu 2005] Qiu, Q.; Basak, A.; Mbikay, M.; Tsang, B.K.; Gruslin, A. Role of pro-IGF-II processing by proprotein convertase 4 in human placental development (2005), Proc. Natl. Acad. Sci. USA, 102, 11047-11052.
[Gyamera-Acheampong 2006] Gyamera-Acheampong, C.; Tantibhedhyangkul, J.; Weerachatyanukul, W.; Tadros, H.; Xu, H.; van de Loo, J.; Pelletier, R.; Tanphaichitr, N.; Mbikay, M. Sperm from mice genetically deficient for the PCSK4 proteinase exhibit accelerated capacitation, precocious acrosome reaction, reduced binding to egg zona pellucida, and impaired fertilizing ability (2006), Biol. Reprod., 74, 666-673.
[Freyer 2007] Freyer, C.; Kilpatrick, L.M.; Salamonsen, L.A.; Nie, G. Pro-protein convertases (PCs) other than PC6 are not tightly regulated for implantation in the human endometrium (2007), Reproduction, 133, 1189-1197.
[Gyamera-Acheampong 2009] Gyamera-Acheampong, C.; Mbikay, M. Proprotein convertase subtilisin/kexin type 4 in mammalian fertility: a review. (2009), Hum. Reprod. Update, 15, 237-247.
[Basak 2008] Basak, A.; Shervani, N.J.; Mbikay, M.; Kolajova, M. Recombinant proprotein convertase 4 (PC4) from Leishmania tarentolae expression system: purification, biochemical study and inhibitor design (2008), Protein Expr. Purif., 60, 117-126.
[Basak 2009] Basak, A.; Shervani, N.; Kolajova, M.; Cherla, S.; Basak, S. Novel reactive site loop derived mini-serpin inhibitors of recombinant proprotein convertase 4 (2009), Adv. Exp. Med. Biol., 611, 105-106.
[Gyamera-Acheampong 2011] Gyamera-Acheampong, C.; Sirois, F.; Denis, N.J.; Mishra, P.; Figeys, D.; Basak, A.; Mbikay, M. The precursor to the germ cell-specific PCSK4 proteinase is inefficiently activated in transfected somatic cells: evidence of interaction with the BiP chaperone (2011), Mol. Cell. Biochem., 348, 43-52.
[Mishra 2012] Mishra, P.; Qiu, Q.; Gruslin, A.; Hidaka, Y.; Mbikay, M.; Basak, A. In vitro regulatory effect of epididymal serpin CRES on protease activity of proprotein convertase PC4/PCSK4 (2012), Curr. Mol. Med., 12, 1050-1067.
[Tardif 2012] Tardif, S.; Guyonnet, B.; Cormier, N.; Cornwall, G.A. Alteration in the processing of the ACRBP/sp32 protein and sperm head/acrosome malformations in proprotein convertase 4 (PCSK4) null mice (2012), Mol. Hum. Reprod., 18, 298-307.